Connection of Nrf2, NFKB, NLRP3 Pathways and the mechanism of SA
Sphaeropsidin A covalently binds to Cys 151 of Keap1 to attenuate LPS-induced acute pneumonia in mice. Kang Yang, et al. Redox Biol. 2025 May;82(NA). PMC11999469, F8

Connection of Nrf2, NF-κB, NLRP3 Pathways and the mechanism of SA. When NLRP3 agonists or ROS stimulate cells, they activate the adaptor protein ASC, and its PYD domain recruits NLRP3. The CARD domain of NLRP3 binds to the CARD domain of Pro-caspase-1 to self-cleave and activate Pro-caspase-1 and generate a series of inflammatory factors. When cells are subjected to external stimuli such as LPS, LPS binds to TLR4 receptors on the cell surface and generates endogenous ROS, prompting NF-κB translocation into the nucleus to exert inflammation and inducing the generation of downstream inflammatory proteins and pro-inflammatory factors. Under normal conditions, Keap1 and Nrf2 bind together, and when Nrf2 activator or endogenous ROS stimulate cells, they lead to the release of Nrf2 from Keap1, translocating Nrf2 into the nucleus and activating antioxidant ARE sequences, thereby inducing a series of downstream antioxidant enzymes

Possible Homo sapiens genes, matched automatically to the figure's text: KEAP1, CUL3, RBX1, TLR4, CASP1, NQO1, GCLM
